Reaction: ATP + H2O + Ca2+ <-> ADP + Phosphate + Ca2+ (SABIO-RK)
Rhea Reaction: 18108
MetaCyc Reaction: 3.6.3.8-RXN

Amatitlania nigrofasciata: Ca2+-transporting ATPase (EC 7.2.2.10).
  H2O + Ca2+ + ATP => ADP + Ca2+ + Phosphate; rate law Activation; pH 7.4, 25 °C; concentration(Ca2+) 1.1e-05 M, Vmax 2e-07 to 5.333e-07 mol s^-1 g^-1, Activation constant(Ca2+) 6e-07 M, concentration(ATP) 0.004 M
  ATP + Ca2+ + H2O => Ca2+ + Phosphate + ADP; rate law Inhibition; pH 7.4, 25 °C; concentration(ATP) 0.004 M, concentration(Ca2+) 1.1e-05 M, Ki(Ca2+) 0.000258 M, Vmax 2e-07 to 5.333e-07 mol s^-1 g^-1
Homo sapiens: Ca2+-transporting ATPase (EC 7.2.2.10), ATP2C2 (O75185). Source: An N-terminal Ca2+-binding motif regulates the secretory pathway Ca2+/Mn2+-transport ATPase SPCA1 (PMID 30923126).
  ATP + H2O + Ca2+ => Phosphate + Ca2+ + ADP; rate law Hill Cooperativity; recombinant; S_half(Ca2+) 3e-08 M, Vmax 1.03 ± 0.01 s^-1, concentration(ATP) 0.005 M, concentration(unknown compound) 0.006 mg/ml, Hill coefficient(Ca2+) 1.08 ± 0.04
Homo sapiens: Ca2+-transporting ATPase (EC 7.2.2.10), ATP2C1 (P98194). Source: An N-terminal Ca2+-binding motif regulates the secretory pathway Ca2+/Mn2+-transport ATPase SPCA1 (PMID 30923126).
  Ca2+ + ATP + H2O => Phosphate + Ca2+ + ADP; rate law Hill Cooperativity; recombinant; concentration(unknown compound) 0.006 mg/ml, concentration(ATP) 0.005 M, Vmax 4.94 ± 0.42 s^-1, Hill coefficient(Ca2+) 1.17 ± 0.05, S_half(Ca2+) 1.3e-07 ± 1e-08 M
Melanogrammus aeglefinus: Ca2+-transporting ATPase (EC 7.2.2.10).
  Ca2+ + ATP + H2O => ADP + Phosphate + Ca2+; rate law Activation; pH 7.4, 25 °C; Activation constant(Ca2+) 6e-07 M, Vmax 2e-07 to 5.333e-07 mol s^-1 g^-1, concentration(ATP) 0.004 M, concentration(Ca2+) 1.6e-05 M
  ATP + H2O + Ca2+ => Ca2+ + Phosphate + ADP; rate law Inhibition; pH 7.4, 25 °C; concentration(Ca2+) 1.6e-05 M, concentration(ATP) 0.004 M, Vmax 2e-07 to 5.333e-07 mol s^-1 g^-1, Ki(Ca2+) 0.000174 M
Oncorhynchus mykiss: Ca2+-transporting ATPase (EC 7.2.2.10).
  H2O + ATP + Ca2+ => Ca2+ + ADP + Phosphate; rate law Activation; pH 7.4, 25 °C; concentration(ATP) 0.004 M, Activation constant(Ca2+) 4e-07 M, Vmax 2e-07 to 5.333e-07 mol s^-1 g^-1, concentration(Ca2+) 5.5e-06 M
  H2O + Ca2+ + ATP => Ca2+ + ADP + Phosphate; rate law Inhibition; pH 7.4, 25 °C; Vmax 2e-07 to 5.333e-07 mol s^-1 g^-1, concentration(ATP) 0.004 M, concentration(Ca2+) 5.5e-06 M, Ki(Ca2+) 8.2e-05 M
Oryctolagus cuniculus: Ca2+-transporting ATPase (EC 7.2.2.10), ATP2A1 (P04191). Source: Importance of transmembrane segment M1 of the sarcoplasmic reticulum Ca2+-ATPase in Ca2+ occlusion and phosphoenzyme processing (PMID 14754883).
  ATP + H2O + Ca2+ => Ca2+ + ADP + Phosphate; tissue muscle; recombinant; pH 7, 37 °C; concentration(Ca2+) 3e-06 M, kcat 110 s^-1, concentration(ATP) 0.005 M
  ATP + Ca2+ + H2O => ADP + Phosphate + Ca2+; tissue muscle
  Ca2+ + H2O + ATP => Ca2+ + Phosphate + ADP; tissue muscle
  Ca2+ + ATP + H2O => Phosphate + Ca2+ + ADP; tissue muscle
  ATP + H2O + Ca2+ => Ca2+ + ADP + Phosphate; tissue muscle
  H2O + ATP + Ca2+ => ADP + Phosphate + Ca2+; tissue muscle
  Ca2+ + H2O + ATP => Phosphate + Ca2+ + ADP; tissue muscle
  Ca2+ + H2O + ATP => ADP + Phosphate + Ca2+; tissue muscle
  H2O + ATP + Ca2+ => ADP + Ca2+ + Phosphate; tissue muscle
  H2O + Ca2+ + ATP => Phosphate + ADP + Ca2+; tissue muscle
  H2O + Ca2+ + ATP => Ca2+ + ADP + Phosphate; tissue muscle
  Ca2+ + H2O + ATP => Ca2+ + ADP + Phosphate; tissue muscle
  Ca2+ + ATP + H2O => Phosphate + ADP + Ca2+; tissue muscle; recombinant; pH 6.8, 37 °C; concentration(Ca2+) 0.00045 M, kcat 140 s^-1, concentration(ATP) 0.005 M
  Ca2+ + H2O + ATP => ADP + Ca2+ + Phosphate; tissue muscle
  Ca2+ + ATP + H2O => Ca2+ + ADP + Phosphate; tissue muscle
  ATP + Ca2+ + H2O => Ca2+ + ADP + Phosphate; tissue muscle
  Ca2+ + ATP + H2O => ADP + Ca2+ + Phosphate; tissue muscle
  H2O + ATP + Ca2+ => Ca2+ + Phosphate + ADP; tissue muscle
  H2O + Ca2+ + ATP => Phosphate + Ca2+ + ADP; tissue muscle
  ATP + H2O + Ca2+ => ADP + Phosphate + Ca2+; tissue muscle
  H2O + Ca2+ + ATP => Ca2+ + Phosphate + ADP; tissue muscle
  ATP + H2O + Ca2+ => ADP + Ca2+ + Phosphate; tissue muscle
  ATP + H2O + Ca2+ => Phosphate + Ca2+ + ADP; tissue muscle
  H2O + ATP + Ca2+ => Phosphate + Ca2+ + ADP; tissue muscle
  Ca2+ + H2O + ATP => Phosphate + ADP + Ca2+; tissue muscle
Salmo salar: Ca2+-transporting ATPase (EC 7.2.2.10).
  Ca2+ + ATP + H2O => Phosphate + ADP + Ca2+; rate law Activation; pH 7.4, 25 °C; concentration(Ca2+) 2e-05 M, Vmax 2e-07 to 5.333e-07 mol s^-1 g^-1, Activation constant(Ca2+) 5e-07 M, concentration(ATP) 0.004 M
  Ca2+ + H2O + ATP => Phosphate + ADP + Ca2+; rate law Inhibition; pH 7.4, 25 °C; Ki(Ca2+) 0.00024 M, concentration(ATP) 0.004 M, Vmax 2e-07 to 5.333e-07 mol s^-1 g^-1, concentration(Ca2+) 2e-05 M